MNXR198514: 3-hydroxystearoyl-dehydratase

Reaction: (2E)-octadecenoyl-CoA (MNXM1104783) + H2O (WATER) = (3R)-hydroxyoctadecanoyl-CoA (MNXM1363899)
Mass and charge balanced.
Compounds:
- (2E)-octadecenoyl-CoA (MNXM1104783; chebi:71412), C39H64N7O17P3S, charge -4, SMILES CCCCCCCCCCCCCCC/C=C/C(=O)SCCNC(=O)CCNC(=O)[C@H](O)C(C)(C)COP(=O)([O-])OP(=O)([O-])OC[C@H]1O[C@@H](N2C=NC3=C2N=CN=C3N)[C@H](O)[C@@H]1OP(=O)([O-])[O-]
- H2O (WATER; mnx:WATER), H2O, charge 0, SMILES [H]O[H]
- (3R)-hydroxyoctadecanoyl-CoA (MNXM1363899; chebi:76374), C39H66N7O18P3S, charge -4, SMILES CCCCCCCCCCCCCCC[C@@H](O)CC(=O)SCCNC(=O)CCNC(=O)[C@H](O)C(C)(C)COP(=O)([O-])OP(=O)([O-])OC[C@H]1O[C@@H](N2C=NC3=C2N=CN=C3N)[C@H](O)[C@@H]1OP(=O)([O-])[O-]
EC numbers: 4.2.1.-; 4.2.1.119 (enoyl-CoA hydratase 2)

The same reaction in each source database:
- MetaCyc RXN-9545 (3-hydroxystearoyl-dehydratase): (3R)-3-hydroxyoctadecanoyl-CoA => (2E)-octadec-2-enoyl-CoA + H2O
- Rhea 39155: (3R)-hydroxyoctadecanoyl-CoA = (2E)-octadecenoyl-CoA + H2O
- ModelSEED rxn24391 (3-hydroxystearoyl-dehydratase; (3R)-3-hydroxyacyl-CoA hydro-lyase; 2-enoyl-CoA hydratase 2; AtECH2; D-3-hydroxyacyl-CoA hydro-lyase; D-specific 2-trans-enoyl-CoA hydratase; ECH2; MFE-2; MaoC; PhaJAc; RXN-9545.c; enoyl-CoA hydratase 2): (3R)-3-hydroxy-stearoyl-CoA = H2O + (2E)-Octadecenoyl-CoA
- ModelSEED rxn25651 (3-hydroxystearoyl-dehydratase; (3R)-3-hydroxyacyl-CoA hydro-lyase; 2-enoyl-CoA hydratase 2; AtECH2; D-3-hydroxyacyl-CoA hydro-lyase; D-specific 2-trans-enoyl-CoA hydratase; ECH2; MFE-2; MaoC; PhaJAc; RXN-9545.r; enoyl-CoA hydratase 2): (3R)-3-hydroxy-stearoyl-CoA = H2O + (2E)-Octadecenoyl-CoA
- ModelSEED rxn37286 (AtECH2; (3R)-3-hydroxyacyl-CoA hydro-lyase; 2-enoyl-CoA hydratase 2; 3-hydroxystearoyl-dehydratase; D-3-hydroxyacyl-CoA hydro-lyase; D-specific 2-trans-enoyl-CoA hydratase; ECH2; MFE-2; MaoC; PhaJAc; RXN-7699.x.metaexp.CPD-10261_CPD-10262; enoyl-CoA hydratase 2): (3R)-3-hydroxy-stearoyl-CoA = H2O + (2E)-Octadecenoyl-CoA
